glutathione dehydrogenase (ascorbate)
Rhea reaction RHEA:24424

Enzyme classification: EC 1.8.5.1, glutathione dehydrogenase (ascorbate)
Equation: L-dehydroascorbate + 2 glutathione = glutathione disulfide + L-ascorbate
Left side:
- L-dehydroascorbate: CHEBI:58539; formula C6H5O6, charge -1; SMILES O=C1O[C-]([C@@H](O)CO)C(=O)C1=O
- 2 x glutathione [glutathionate(1−)]: CHEBI:57925; formula C10H16N3O6S, charge -1; SMILES [NH3+][C@@H](CCC(=O)N[C@@H](CS)C(=O)NCC(=O)[O-])C(=O)[O-]
Right side:
- glutathione disulfide [glutathione disulfide(2−)]: CHEBI:58297; formula C20H30N6O12S2, charge -2; SMILES [NH3+][C@@H](CCC(=O)N[C@@H](CSSC[C@H](NC(=O)CC[C@H]([NH3+])C(=O)[O-])C(=O)NCC(=O)[O-])C(=O)NCC(=O)[O-])C(=O)[O-]
- L-ascorbate: CHEBI:38290; formula C6H7O6, charge -1; SMILES O=C1O[C@H]([C@@H](O)CO)C([O-])=C1O
Reaction SMILES (left to right): O=C1O[C-]([C@@H](O)CO)C(=O)C1=O.[NH3+][C@@H](CCC(=O)N[C@@H](CS)C(=O)NCC(=O)[O-])C(=O)[O-].[NH3+][C@@H](CCC(=O)N[C@@H](CS)C(=O)NCC(=O)[O-])C(=O)[O-]>>[NH3+][C@@H](CCC(=O)N[C@@H](CSSC[C@H](NC(=O)CC[C@H]([NH3+])C(=O)[O-])C(=O)NCC(=O)[O-])C(=O)NCC(=O)[O-])C(=O)[O-].[H][C@]1([C@@H](O)CO)OC(=O)C(O)=C1[O-]
Status: approved, chemically balanced.
Gene Ontology function: GO:0045174 glutathione dehydrogenase (ascorbate) activity
Cross-references: MetaCyc 1.8.5.1-RXN; Reactome R-HSA-198813.4; KEGG R01108

Enzymes curated in Swiss-Prot (26 proteins, 13 organisms):
- Arabidopsis thaliana (Mouse-ear cress): DHAR3, Glutathione S-transferase DHAR3, chloroplastic (Q8LE52; experimental; PMID:12077129); DHAR4, Probable glutathione S-transferase DHAR4 (Q9FG59; curator inference); DHAR2, Glutathione S-transferase DHAR2 (Q9FRL8; experimental; PMID:12077129); DHAR1, Glutathione S-transferase DHAR1, mitochondrial (Q9FWR4; experimental; PMID:12077129)
- Caenorhabditis elegans: gsto-2, Probable glutathione transferase omega-2 (P34277); gsto-1, Glutathione transferase omega-1 (P34345; experimental; PMID:17901115)
- Homo sapiens (Human): CLIC1, Chloride intracellular channel protein 1 (O00299; physiological direction left-to-right; experimental; PMID:25581026); GSTO1, Glutathione S-transferase omega-1 (P78417; experimental; PMID:10783391, PMID:11511179); GSTO2, Glutathione S-transferase omega-2 (Q9H4Y5; experimental; PMID:15970797, PMID:22522127)
- Oryza sativa subsp. japonica (Rice): DHAR1, Probable glutathione S-transferase DHAR1, cytosolic (Q65XA0; experimental; PMID:19011360); DHAR2, Probable glutathione S-transferase DHAR2, chloroplastic (Q67UK9; curator inference)
- Saccharomyces cerevisiae (strain ATCC 204508 / S288c) (Baker's yeast): ECM4, Glutathione S-transferase omega-like 2 (P36156; experimental; PMID:16709151); GTO1, Glutathione S-transferase omega-like 1 (P48239; experimental; PMID:16709151)
- Aplysia californica (California sea hare): Probable glutathione transferase (P81124)
- Bos taurus (Bovine): CLIC1, Chloride intracellular channel protein 1 (Q5E9B7; physiological direction left-to-right; by similarity)
- Caenorhabditis briggsae: gsto-2, Probable glutathione transferase omega-2 (A8XT16)
- Mus musculus (Mouse): Gsto1, Glutathione S-transferase omega-1 (O09131; by similarity); Gsto2, Glutathione S-transferase omega-2 (Q8K2Q2; by similarity); Clic1, Chloride intracellular channel protein 1 (Q9Z1Q5; physiological direction left-to-right; by similarity)
- Oryctolagus cuniculus (Rabbit): CLIC1, Chloride intracellular channel protein 1 (Q95MF9; physiological direction left-to-right; by similarity)
- Rattus norvegicus (Rat): Gsto2, Glutathione S-transferase omega-2 (Q6AXV9; by similarity); Clic1, Chloride intracellular channel protein 1 (Q6MG61; physiological direction left-to-right; by similarity); Gsto1, Glutathione S-transferase omega-1 (Q9Z339; by similarity)
- Schizosaccharomyces pombe (strain 972 / ATCC 24843) (Fission yeast): gst4, Glutathione S-transferase omega-like 2 (O94524)
- Sus scrofa (Pig): CLIC1, Chloride intracellular channel protein 1 (Q29238; physiological direction left-to-right; by similarity); GSTO1, Glutathione S-transferase omega-1 (Q9N1F5; by similarity)

Literature: PMID:16709151, PMID:9890907, PMID:17901115
